Automatic matches of the figure's words to Homo sapiens gene names (unchecked): MIR135B, CDK2, ATM, ATR, MYC, CASP3, PERP, PTEN, TSC2, MIR181C, SMAD4, IFNG, CUL1, THBS1, SKA1, DAXX, RHOA, FST, NODAL

Caption: (A). The p53 pathway that includes 8 signaling components as defined by KEGG was highly regulated by the CSC associated DEmiRs. Five of the 26 DEmiRs were implicated in this pathway, hsa-miR-21-5p, hsa-miR-135b, hsa-miR-29, hsa-miR-655, hsa-miR-494. TGF-beta pathway of KEGG (B). The TGF-beta pathway was also regulated by the CSC associated DEmiRs. Receptor TGFBR1 was regulated by hsa-miR-101-3p, and receptor TGFBR2 was regulated by hsa-miR-21-5p, and hsa-miR-519a-3p. The receptor BMPR2 was regulated by hsa-miR-101-3p, hsa-miR-21-5p, hsa-miR-181c-5p, and hsa-miR-494. Nodal type II receptor kinase and receptor ACVR2B were also regulated by hsa-miR-101-3p.
Paper: De-Regulated MicroRNAs in Pediatric Cancer Stem Cells Target Pathways Involved in Cell Proliferation, Cell Cycle and Development. Patricia C. Sanchez-Diaz, et al. PLoS One. 2013;8(4):e61622. PMC3629228, Figure 2
Pathway figure: De-Regulated MicroRNAs in Pediatric Cancer Stem Cells Target Pathways Involved in Cell Proliferation, Cell Cycle and Development
